# PTPRO
Organism: Homo sapiens
Modification: dephosphorylation
Protein name: Receptor-type tyrosine-protein phosphatase O

Substrates and sites (the sources may list a subunit or partner of the modifying enzyme):
ERBB2: Tyr1248 [SIGNOR; PMID 27345410]
SRC: Tyr419 [SIGNOR; PMID 25301722]
STAT3: Tyr705 [SIGNOR; PMID 24708807]; Ser727 [SIGNOR; PMID 24708807]